Starch and Sucrose Metabolism in Staphylococcus aureus subsp. aureus N315
Subsystem of iSB619, a genome-scale metabolic model of Staphylococcus aureus subsp. aureus N315. It holds 2 reactions and 1 gene.

- H2O + Sucrose 6-phosphate => D-Fructose + D-Glucose 6-phosphate in the cytosol. Beta-fructofuranosidase (EC 3.2.1.26), encoded by SA_RS10600.
- H2O + Sucrose => D-Fructose + D-Glucose in the cytosol. Sucrose hydrolyzing enzyme (EC 3.2.1.26, 3.2.1.10, 2.4.1.9, 2.4.1.10, 3.2.1.48, 3.2.1.20, 2.4.1.4), encoded by SA_RS10600.